Organism: Homo sapiens
Source: DisGeNet, disease

Members (49):
- ABCB1, ABL1, ARID5B, ARNT, BCR, CASP8, CDK6, CDKN2A, CEBPE, CRLF2, CYP1A2, CYP1B1, CYP2C8, DUX4, EPHX1, ERG, ETV6, FLT3, FPGS, GNB1, HCK, HLF, HOXD4, IDH1, IKZF1, IKZF2, IKZF3, KMT2A, MTHFR, MTRR, NAT2, NBN, NQO1, NSD2, NT5C2, NUP214, P2RY8, PAG1, PAX5, PRDM14, RB1, RUNX1, SLC19A1, TAL1, TAL2, TCF3, TP53, VPREB1, XRCC1

Category: Childhood Acute Lymphoblastic Leukemia